A biosynthetic gene cluster
Organism: Streptomyces sp. NRRL WC-3703 (NCBI taxon 1463930)
Biosynthetic class: NRPS, Type I
Locus: NZ_JOCH01000080.1, positions 1569-29680
Annotation: completeness unknown, quality questionable.

Genes, in cluster order
- IF71_RS1000000149300 (WP_129820953.1; 262 aa, - strand): hypothetical protein
- IF71_RS0139170 (WP_003981341.1; 585 aa, + strand): DUF262 domain-containing protein
- IF71_RS0139175 (WP_003981343.1; 158 aa, - strand): MSMEG_6728 family protein
- IF71_RS0139180 (WP_003981346.1; 3551 aa, - strand): non-ribosomal peptide synthetase. predicted role: biosynthetic; domain order AMP-binding - nMT - PCP - Condensation_LCL - AMP-binding - PCP - Condensation_LCL - AMP-binding - PCP - Condensation_LCL
- IF71_RS1000000145670 (WP_003981348.1; 243 aa, + strand): 4'-phosphopantetheinyl transferase superfamily protein. predicted role: biosynthetic, additional
- IF71_RS0139190 (WP_003981349.1; 547 aa, - strand): amino acid adenylation domain-containing protein. predicted role: biosynthetic, additional; domain order AMP-binding
- IF71_RS0139195 (WP_003981350.1; 424 aa, - strand): MFS transporter. predicted role: transport
- IF71_RS0139200 (WP_100246535.1; 382 aa, - strand): HAD-IIIC family phosphatase. predicted role: biosynthetic, additional
- IF71_RS0139205 (WP_003981353.1; 340 aa, - strand): 3-oxoacyl-[acyl-carrier-protein] synthase III C-terminal domain-containing protein. predicted role: biosynthetic; domains ksIII
- IF71_RS0139210 (WP_003981355.1; 371 aa, - strand): acyl-CoA dehydrogenase family protein. predicted role: biosynthetic, additional; domains Acyl-CoA_dh_N, Acyl-CoA_dh_M, Acyl-CoA_dh_1
- IF71_RS0139215 (WP_003981357.1; 97 aa, - strand): acyl carrier protein. predicted role: biosynthetic, additional; domain order PP-binding
- IF71_RS0139220 (WP_030185022.1; 288 aa, - strand): 3-hydroxyacyl-CoA dehydrogenase family protein. predicted role: biosynthetic, additional
- IF71_RS0139225 (WP_030185025.1; 1144 aa, - strand): thioester reductase domain-containing protein. predicted role: biosynthetic, additional; domain order PKS_KS(Hybrid-KS) - PKS_DHt - PCP - TD
- IF71_RS1000000148350 (WP_003987412.1; 123 aa, - strand): acyl carrier protein. predicted role: biosynthetic, additional; domain order PCP
- IF71_RS0139235 (WP_003987413.1; 277 aa, - strand): sugar phosphate isomerase/epimerase family protein
- IF71_RS1000000150995 (WP_255304222.1; 40 aa, - strand): hypothetical protein

Assembly line
Modules named Unk have no recorded position, so they may be out of order or listed twice.
Module Unk01 on IF71_RS0139180 (NRPS type1): adenylation selecting tyrosine [Structure-based inference; Mass spectrometry; Feeding study]
Module Unk02 on IF71_RS0139180 (NRPS type1): adenylation selecting tyrosine [Structure-based inference; Mass spectrometry; Feeding study]
Module Unk03 on IF71_RS0139180 (NRPS type1): adenylation selecting 3-hydroxyleucine [Structure-based inference; Mass spectrometry; Feeding study]
Module Unk04 on IF71_RS0139190 (NRPS type1): adenylation selecting alanine [Structure-based inference; Mass spectrometry; Feeding study]

References: PMID 29510029

This cluster makes tyrobetaine (MIBiG BGC0001813).

Compounds
- tyrobetaine